# ZNF335 (zinc finger protein 335)

Organism: Homo sapiens
Source: CollecTRI2
Regulator class: DNA-binding transcription factor
Content: signed links from curated resources and from text mining of abstracts (ExTRI2); counts in brackets are statements of an increase or a decrease

Activated targets (5):
- IL2RB (interleukin 2 receptor subunit beta): ExTRI2; PMID 35914836
- TP53 (tumor protein p53): ExTRI2; PMID 17536006
- SOX9 (SRY-box transcription factor 9): ExTRI2, GEREDB (3 up, 0 down); PMID 19131338, 18180299
- HOXA1 (homeobox A1): ExTRI2, GEREDB (3 up, 0 down); PMID 19131338, 18180299
- EOMES (eomesodermin): ExTRI2; PMID 35914836

Targets with no sign in the literature, given a positive sign by the database's default rules (4):
- BCL6 (BCL6 transcription repressor): ExTRI2; PMID 35113015
- REST (RE1 silencing transcription factor): ExTRI2, TRRUST; PMID 23178126
- RORC (RAR related orphan receptor C): ExTRI2; PMID 35113015
- TCF7 (transcription factor 7): ExTRI2; PMID 35914836
